# Arachidonate + Oxygen + NADPH + H+ <=> 14,15-EET + NADP+ + H2O
KEGG reaction R07048

Equation:
Arachidonate + Oxygen + NADPH + H+ <=> 14,15-EET + NADP+ + H2O

Compounds:
- H2O (C00001, H2O)
- NADPH (C00005, C21H30N7O17P3)
- NADP+ (C00006, C21H29N7O17P3)
- Oxygen (C00007, O2)
- H+ (C00080, H)
- Arachidonate (C00219, C20H32O2)
- 14,15-EET (C14771, C20H32O3)

Substrate-product pairs:
- NADPH / NADP+ (RC00001)
- Arachidonate / 14,15-EET (RC01711)

Pathways:
- Arachidonic acid metabolism (map00590)
- Metabolic pathways (map01100)

Enzymes:
- unspecific monooxygenase (EC 1.14.14.1)
- (EC 1.14.14.-)

Orthologs:
- cytochrome P450 family 2 subfamily B (CYP2B, K07412): human CYP2B6
- cytochrome P450 family 2 subfamily C (CYP2C, K07413): human CYP2C19, CYP2C8, CYP2C9, CYP2C18
- cytochrome P450 family 2 subfamily J (CYP2J, K07418): human CYP2J2
- cytochrome P450 family 2 subfamily B6 (CYP2B6, K17709): human CYP2B6
- cytochrome P450 family 2 subfamily C8 (CYP2C8, K17718): human CYP2C8
- cytochrome P450 family 2 subfamily C9 (CYP2C9, K17719): human CYP2C9

Comment:
- CYP2C8/9/10/11/23/34/40, CYP2B, CYP2J2/4

References:
- Knights KM et al. Renal drug metabolism in humans: the potential for drug-endobiotic interactions involving cytochrome P450 (CYP) and UDP-glucuronosyltransferase (UGT). Br J Clin Pharmacol 76:587-602 (2013) PMID:23362865
- Fleming I. Cytochrome p450 and vascular homeostasis. Circ Res 89:753-62 (2001) PMID:11679404
- Tsao CC et al. CYP2C40, a unique arachidonic acid 16-hydroxylase, is the major CYP2C in murine intestinal tract. Mol Pharmacol 58:279-87 (2000) PMID:10908295
